Nutritional Genomics, Polyphenols, Diets, and Their Impact on Dietetics
Nutritional Genomics, Polyphenols, Diets, and Their Impact on Dietetics. Stephen Barnes. J Am Diet Assoc. ;108(11):1888-1895. PMC2692306, F1

The principal pathway is from DNA to mRNA to proteins (the bold lines) and is mediated by a bevy of proteins including RNA polymerase and those of the translational apparatus. However, it is well appreciated that enzymes control the synthesis of both DNA and RNA (their control is represented by the dotted lines). Information flows from RNA to DNA by the action of reverse transcriptase. Kinases regulate the phosphorylation status of the elongation-initiation factor 2-guanosine triphosphate (eIF2-GTP) complex. Large scale regulation of the genes that are expressed in a cell at a particular time in our lifetime is determined by the post-translational modification of histones, basic proteins that bind tightly to DNA. Deacetylation of histones leads to the suppression of gene expression.

Candidate Homo sapiens genes, from OCR of the figure and alias matching: ERVK-9, ERVK-11, ERVK-19, H1-0, H1-1, H1-2, H1-3, H1-4, H1-5, H1-6, H1-7, H1-8, H1-10, H2AB1, H2AJ, H2AZ2, H2AX, MACROH2A1, MACROH2A2, H2AZ1, H2AC1, H2AC6, H2AC7, H2AC12, H2AC14, H2AC21, H2AC20, H2AC25, H2BC1, H2BC3, H2BC5, H2BC9, H2BC11, H2BC12, H2BC13, H2BC14, H2BC15, H2BC17, H2BC18, H2BC19P, H2BC20P, H2BC21, H2BC26, H2BC12L, H2BW2, H2BW1, H3-4, H3-5, H4C7, ELF2, EIF2S1, EIF2S3, EIF2S2
